Caption: The MT1 pathway. (1) Melatonin up-regulated p27kip1 via blocking the activity of NF-κB. MT1 receptor activated Gαs and Gαq. Gαq directly activated PKC and Gαs indirectly activated PKA via elevating cAMP. PKC and PKA inhibited the binding ability of NF-κB to the promoter region of p27Kip1 gene. (2) Melatonin decreased the PSA level with an attenuated Ca2+ influx. Activated PKC inhibited the promoting effect of DHT and AR on KLK3 (PSA gene). MT1 receptor inhibited melatonin-responsive calmodulin to modulate L-type Ca2+ channel. (3) Melatonin interrupted the bi-directional positive interactions between AR-V7 and NF-κB. The MT 1 receptor-mediated inhibition on NF-κB decreased the formation of AR-V7 and thus blocking the interactions between AR-V7 and NF-κB
Paper: The inhibitory effect of melatonin on human prostate cancer. Dexin Shen, et al. Cell Commun Signal. 2021;19:34. PMC7962396, F2
Pathway figure: MT1 pathway
